D-Xylose + Xylan(n) <=> Xylan(n+1) + H2O
KEGG reaction R06203

Equation
D-Xylose + Xylan(n) <=> Xylan(n+1) + H2O

Compounds
H2O (C00001, H2O)
D-Xylose (C00181, C5H10O5)

Enzymes
xylan 1,4-beta-xylosidase (EC 3.2.1.37)

Comment
Same as: R01433
